MNXR174190: protein-Npi-phospho-L-histidine:sugar Npi-phosphotransferase

Reaction: Sugar (MNXM3094) + Protein-3-phospho-L-histidines (MNXM680840) = Protein-Histidines (MNXM680853) + Sugar phosphate (MNXM92665)
Not balanced or not checked.
Compounds:
- Sugar (MNXM3094; keggC:C11477)
- Protein-3-phospho-L-histidines (MNXM680840; seedM:cpd27926), C6H7N3O4P*2, charge -1, SMILES [*][NH2+]C(CC1=CN=CN1P(=O)([O-])[O-])C([*])=O
- Protein-Histidines (MNXM680853; seedM:cpd27934), C6H8N3O*2, charge 1, SMILES [*][NH2+][C@@H](CC1=CNC=N1)C([*])=O
- Sugar phosphate (MNXM92665; keggC:C00934)
EC numbers: 2.7.1.69 (Transferred entry: 2.7.1.191, 2.7.1.192, 2.7.1.193, 2.7.1.194, 2.7.1.195, 2.7.1.196, 2.7.1.197, 2.7.1.198, 2.7.1.199, 2.7.1.200, 2.7.1.201, 2.7.1.202, 2.7.1.203, 2.7.1.204, 2.7.1.205, 2.7.1.206, 2.7.1.207 and 2.7.1.208)

The same reaction in each source database:
- ModelSEED rxn17677 (protein-Npi-phospho-L-histidine:sugar Npi-phosphotransferase; 2.7.1.69-RXN.c; PEP-dependent phosphotransferase enzyme II; PEP-sugar phosphotransferase enzyme II; PTS permease; enzyme IIl4ac; gene bglC RNA formation factors; gene glC proteins; glucose permease; phosphoenolpyruvate-sugar phosphotransferase enzyme II; phosphohistidinoprotein-hexose phosphoribosyltransferase; phosphohistidinoprotein-hexose phosphotransferase; phosphoprotein factor-hexose phosophotransferase; phosphotransferase, phosphohistidinoprotein-hexose; protein, specific or class, gene bglC; protein-Npi-phosphohistidine-sugar phosphotransferase; protein-Npi-phosphohistidine:sugar N-pros-phosphotransferase; protein-Npi-phosphohistidine:sugar Npi-phosphotransferase; ribonucleic acid formation factor, gene glC; sucrose phosphotransferase system II): Protein-3-phospho-L-histidines + Sugar = Protein-Histidines + Sugar-Phosphate
